Subunit: ARID5B
Organism: Homo sapiens

Complexes listed under this subunit:
PHF2-ARID5B histone lysine demethylase complex: PHF2, ARID5B [ComplexPortal; PMID 21532585, 14755292, 36596360]